DDB_G0282055
Dictyostelium discoideum, Gene Ontology annotations (dictyBase)

Regulator gene: C2 domain-containing protein

Regulated targets (5):
- rasB (P32252), Ras GTPase: target of GTPase activator activity, direct assay, PMID 36524124
- rasD (P03967), Ras GTPase: target of GTPase activator activity, direct assay, PMID 36524124
- rasG (P15064), Ras GTPase: target of GTPase activator activity, direct assay, PMID 36524124
- rasS (P32254), Ras GTPase: target of GTPase activator activity, direct assay, PMID 36524124
- rapA (P18613), Ras GTPase: target of GTPase activator activity, direct assay, PMID 36524124
